CTP biosynthesis via de novo pathway in Bacteroides fragilis (strain ATCC 25285 / DSM 2151 / CCUG 4856 / JCM 11019 / LMG 10263 / NCTC 9343 / Onslow / VPI 2553 / EN-2)

Class: Pyrimidine metabolism

Sub-pathway: UDP from UMP (UMPK route)
Step 1 of 1: Uridylate kinase, gene pyrH (BF0626), UniProt Q5LHK5, EC 2.7.4.22
  UMP + ATP = UDP + ADP [RHEA:24400]
  Regulation: Inhibited by UTP.
  Location: Cytoplasm
  Evidence for the pathway: by sequence model

Sub-pathway: CTP from UDP
Step 2 of 2: CTP synthase, gene pyrG (BF2624), UniProt Q5LC42, EC 6.3.4.2
  UTP + L-glutamine + ATP + H2O = CTP + L-glutamate + ADP + phosphate + 2 H(+) [RHEA:26426]
  L-glutamine + H2O = L-glutamate + NH4(+) [RHEA:15889]
  UTP + NH4(+) + ATP = CTP + ADP + phosphate + 2 H(+) [RHEA:16597]
  Regulation: Allosterically activated by GTP, when glutamine is the substrate; GTP has no effect on the reaction when ammonia is the substrate. The allosteric effector GTP functions by stabilizing the protein conformation that binds the tetrahedral intermediate(s) formed during glutamine hydrolysis. Inhibited by the product CTP, via allosteric rather than competitive inhibition.
  Evidence for the pathway: by sequence model
